# MFN2 (mitofusin 2)

Organism: Homo sapiens
Source: PhosphoSitePlus regulatory sites

Modified sites with a known effect (5):
- S27 phosphorylation: HMAEVNAsPLKHFVT | function: protein degradation; ubiquitination | process: apoptosis, induced | protein binding: HUWE1 (induced) | note: HUWE1 associates with Mfn2, and leads to Its ubiquitination and degradation. | PMID 22748923; 37498743
- T111 phosphorylation: RTSNGKStVINAMLW | domain Dynamin_N | function: protein degradation; intracellular localization | process: autophagy, induced | note: miophagy | PMID 35646911; 37498743
- K192 ubiquitylation: NSKCPLLkDDLVLMD | domain Dynamin_N | function: molecular association, regulation; intracellular localization | protein binding: MFN2 (induced) | note: induces calcium mobilization, induces mitochondria-ER membrane formation (MAM) and MFN2-oligomerization | PMID 23727017
- S378 phosphorylation: AVRLIMDsLHMAARE | process: autophagy, induced | note: miophagy | PMID 35646911
- S442 phosphorylation: AEEIRRLsVLVDDYQ | function: protein degradation; intracellular localization | process: cell cycle regulation; carcinogenesis, induced; autophagy, induced; cell growth, induced; apoptosis, inhibited | note: miophagy | PMID 34275172; 35646911; 37498743

Protein type: Cell cycle regulation; Cytoskeletal; EC 3.6.5.-; Hydrolase; Membrane protein, integral; Membrane protein, multi-pass; Mitochondrial
UniProt: O95140
